Pathway: L-lysine biosynthesis via DAP pathway
Organism: Leuconostoc mesenteroides subsp. mesenteroides (strain ATCC 8293 / DSM 20343 / BCRC 11652 / CCM 1803 / JCM 6124 / NCDO 523 / NBRC 100496 / NCIMB 8023 / NCTC 12954 / NRRL B-1118 / 37Y)

Class: Amino-acid biosynthesis

Sub-pathway: (S)-tetrahydrodipicolinate from L-aspartate
Step 3 of 4: 4-hydroxy-tetrahydrodipicolinate synthase, gene dapA (LEUM_0670), UniProt Q03YE2, EC 4.3.3.7
  L-aspartate 4-semialdehyde + pyruvate = (2S,4S)-4-hydroxy-2,3,4,5-tetrahydrodipicolinate + H2O + H(+) [RHEA:34171]
  Location: Cytoplasm
  Evidence for the pathway: by sequence model

Sub-pathway: LL-2,6-diaminopimelate from (S)-tetrahydrodipicolinate (acetylase route)
Step 1 of 3: 2,3,4,5-tetrahydropyridine-2,6-dicarboxylate N-acetyltransferase, gene dapH (LEUM_0668), UniProt Q03YE4, EC 2.3.1.89
  (S)-2,3,4,5-tetrahydrodipicolinate + acetyl-CoA + H2O = L-2-acetamido-6-oxoheptanedioate + CoA [RHEA:13085]
  Function: Catalyzes the transfer of an acetyl group from acetyl-CoA to tetrahydrodipicolinate.
  Evidence for the pathway: by sequence model
Step 3 of 3: N-acetyldiaminopimelate deacetylase, gene LEUM_0669, UniProt Q03YE3, EC 3.5.1.47
  N-acetyl-(2S,6S)-2,6-diaminopimelate + H2O = (2S,6S)-2,6-diaminopimelate + acetate [RHEA:20405]
  Evidence for the pathway: by sequence model
